A KEGG ortholog group

## Pathways
  Motor proteins (map04814)
  Progesterone-mediated oocyte maturation (map04914)

## Diseases
  SEMD with joint laxity type (H01494)

## Functional classification
  KEGG Orthology (KO) > Brite Hierarchies > Protein families: signaling and cellular processes > Cytoskeleton proteins
  Cytoskeleton proteins > Eukaryotic cytoskeleton proteins > Microtubules > Tubulin-binding proteins > Kinesins

The ortholog described above: kinesin family member 22
KEGG ortholog K10403
Symbol: KIF22

## Genes in model organisms
  Homo sapiens (human): KIF22
  Mus musculus (house mouse): Kif22
  Arabidopsis thaliana (thale cress): AT5G02370, AT5G23910
  Rattus norvegicus (rat): Kif22
  Danio rerio (zebrafish): kif22
  Oryza sativa japonica (Japanese rice): KIN10B, KIN10C

## Cross-references
  GO: 0003777

## References
  Bruzzoni-Giovanelli H et al. Distinct expression patterns of the E3 ligase SIAH-1 and its partner Kid/KIF22 in normal tissues and in the breast tumoral processes. J Exp Clin Cancer Res 29:10 (2010) doi:10.1186/1756-9966-29-10
  Funabiki H and Murray AW. The Xenopus chromokinesin Xkid is essential for metaphase chromosome alignment and must be degraded to allow anaphase chromosome movement. Cell 102:411-24 (2000) doi:10.1016/S0092-8674(00)00047-7
